dATP(out) + ATP(in) = dATP(in) + ATP(out)
Rhea reaction RHEA:73715

Left side:
- dATP [dATP(4−)] (outside): CHEBI:61404; formula C10H12N5O12P3, charge -4; SMILES Nc1ncnc2c1ncn2[C@H]1C[C@H](O)[C@@H](COP(=O)([O-])OP(=O)([O-])OP(=O)([O-])[O-])O1
- ATP [ATP(4−)] (inside): CHEBI:30616; formula C10H12N5O13P3, charge -4; SMILES Nc1ncnc2c1ncn2[C@@H]1O[C@H](COP(=O)([O-])OP(=O)([O-])OP(=O)([O-])[O-])[C@@H](O)[C@H]1O
Right side:
- dATP [dATP(4−)] (inside): CHEBI:61404; formula C10H12N5O12P3, charge -4; SMILES Nc1ncnc2c1ncn2[C@H]1C[C@H](O)[C@@H](COP(=O)([O-])OP(=O)([O-])OP(=O)([O-])[O-])O1
- ATP [ATP(4−)] (outside): CHEBI:30616; formula C10H12N5O13P3, charge -4; SMILES Nc1ncnc2c1ncn2[C@@H]1O[C@H](COP(=O)([O-])OP(=O)([O-])OP(=O)([O-])[O-])[C@@H](O)[C@H]1O
Reaction SMILES (left to right): NC1=NC=NC2=C1N=CN2[C@H]1C[C@H](O)[C@@H](COP(=O)([O-])OP(=O)([O-])OP(=O)([O-])[O-])O1.NC1=NC=NC2=C1N=CN2[C@@H]1O[C@H](COP(=O)([O-])OP(=O)([O-])OP(=O)([O-])[O-])[C@@H](O)[C@H]1O>>NC1=NC=NC2=C1N=CN2[C@H]1C[C@H](O)[C@@H](COP(=O)([O-])OP(=O)([O-])OP(=O)([O-])[O-])O1.NC1=NC=NC2=C1N=CN2[C@@H]1O[C@H](COP(=O)([O-])OP(=O)([O-])OP(=O)([O-])[O-])[C@@H](O)[C@H]1O
Status: approved, transport across a membrane, chemically balanced.

Enzymes curated in Swiss-Prot (4 proteins, 4 organisms):
- Homo sapiens (Human): SLC35B1, Solute carrier family 35 member B1 (P78383; physiological direction left-to-right; experimental; PMID:35041824)
- Bos taurus (Bovine): SLC35B1, Solute carrier family 35 member B1 (Q8MII5; physiological direction left-to-right; by similarity)
- Mus musculus (Mouse): Slc35b1, Solute carrier family 35 member B1 (P97858; physiological direction left-to-right; by similarity)
- Rattus norvegicus (Rat): Slc35b1, Solute carrier family 35 member B1 (Q6V7K3; physiological direction left-to-right; by similarity)

Literature: PMID:35041824
